Fumarates
Rattus norvegicus, Comparative Toxicogenomics Database, MeSH D005650

Effects on cell and tissue processes:
- [Carticaine affects carboxylic acid metabolic process] which results in decreased abundance of Fumarates, in Schwann Cells, Cell Line, Transformed (PMID 39580065)
- [Lidocaine affects carboxylic acid metabolic process] which results in decreased abundance of Fumarates, in Schwann Cells, Cell Line, Transformed (PMID 39580065)
